Glucosinolate biosynthesis, tryptophan => glucobrassicin
KEGG module M00370
Class: Pathway modules > Biosynthesis of other secondary metabolites > Biosynthesis of phytochemical compounds

Reaction steps
1. L-Tryptophan => Indole-3-acetaldehyde oxime. L-Tryptophan + 2 [Reduced NADPH---hemoprotein reductase] + 2 Oxygen <=> Indole-3-acetaldehyde oxime + 2 [Oxidized NADPH---hemoprotein reductase] + CO2 + 3 H2O (R08160, EC 1.14.14.156); catalysed by tryptophan N-monooxygenase (CYP79B1_2, K11812), tryptophan N-monooxygenase (CYP79B3, K11813). Genes: Arabidopsis CYP79B2, CYP79B3.
2. Indole-3-acetaldehyde oxime => S-[(E)-N-Hydroxy(indol-3-yl)acetimidoyl]-L-glutathione. Indole-3-acetaldehyde oxime + [Reduced NADPH---hemoprotein reductase] + Glutathione + Oxygen <=> S-[(E)-N-Hydroxy(indol-3-yl)acetimidoyl]-L-glutathione + [Oxidized NADPH---hemoprotein reductase] + 2 H2O (R11734, EC 1.14.14.45).
3. S-[(E)-N-Hydroxy(indol-3-yl)acetimidoyl]-L-glutathione => (E)-1-(L-Cysteinylglycine-S-yl)-N-hydroxy-2-(1H-indol-3-yl)ethane-1-imine. S-[(E)-N-Hydroxy(indol-3-yl)acetimidoyl]-L-glutathione + H2O <=> (E)-1-(L-Cysteinylglycine-S-yl)-N-hydroxy-2-(1H-indol-3-yl)ethane-1-imine + L-Glutamate (R11793, EC 3.4.19.16); catalysed by glucosinolate gamma-glutamyl hydrolase (GGP, K22314). Genes: Arabidopsis AT2G23960, AT2G23970, GGP1, AT4G30540, GGP3.
4. (E)-1-(L-Cysteinylglycine-S-yl)-N-hydroxy-2-(1H-indol-3-yl)ethane-1-imine => Indolylmethylthiohydroximate. (E)-1-(L-Cysteinylglycine-S-yl)-N-hydroxy-2-(1H-indol-3-yl)ethane-1-imine <=> Indolylmethylthiohydroximate (R13766).
5. Indolylmethylthiohydroximate => Indolylmethyl-desulfoglucosinolate. Indolylmethylthiohydroximate + UDP-glucose <=> Indolylmethyl-desulfoglucosinolate + UDP (R08164, EC 2.4.1.195); catalysed by N-hydroxythioamide S-beta-glucosyltransferase (UGT74B1, K11820). Genes: Arabidopsis UGT74B1.
6. Indolylmethyl-desulfoglucosinolate => Glucobrassicin. Indolylmethyl-desulfoglucosinolate + 3'-Phosphoadenylyl sulfate <=> Glucobrassicin + Adenosine 3',5'-bisphosphate (R08167, EC 2.8.2.24); catalysed by aromatic desulfoglucosinolate sulfotransferase (ST5A, SOT16, K11821). Genes: Arabidopsis SOT16.

Required orthologs, block by block
1. tryptophan N-monooxygenase (CYP79B1_2, K11812) or tryptophan N-monooxygenase (CYP79B3, K11813)
2. aromatic aldoxime N-monooxygenase (CYP83B1, K11818)
3. glucosinolate gamma-glutamyl hydrolase (GGP, K22314)
4. S-alkyl-thiohydroximate lyase SUR1 (SUR1, RTY, K11819)
5. N-hydroxythioamide S-beta-glucosyltransferase (UGT74B1, K11820)
6. aromatic desulfoglucosinolate sulfotransferase (ST5A, SOT16, K11821)

Logical definition
(K11812,K11813) K11818 K22314 K11819 K11820 K11821

Organisms with the complete set
- 9 genomes: Plants 9
- Including Arabidopsis thaliana (thale cress)

Pathways
- Glucosinolate biosynthesis (map00966)
- Metabolic pathways (map01100)
- Biosynthesis of secondary metabolites (map01110)
- 2-Oxocarboxylic acid metabolism (map01210)

Reaction modules
- RM030  Glucosinolate synthesis
